Equation: lipid A (E. coli) + a 1,2-diacyl-sn-glycero-3-phosphoethanolamine + H(+) = lipid A 4'-(2-aminoethyl diphosphate) (E. coli) + a 1,2-diacyl-sn-glycerol
Left side:
- lipid A (E. coli) [lipid A(4−) (E. coli)]: CHEBI:134257; formula C94H174N2O25P2, charge -4; SMILES CCCCCCCCCCCCCC(=O)O[C@H](CCCCCCCCCCC)CC(=O)O[C@@H]1[C@@H](NC(=O)C[C@@H](CCCCCCCCCCC)OC(=O)CCCCCCCCCCC)[C@H](OC[C@H]2O[C@H](OP(=O)([O-])[O-])[C@H](NC(=O)C[C@H](O)CCCCCCCCCCC)[C@@H](OC(=O)C[C@H](O)CCCCCCCCCCC)[C@@H]2O)O[C@H](CO)[C@H]1OP(=O)([O-])[O-]
- a 1,2-diacyl-sn-glycero-3-phosphoethanolamine [1,2-diacyl-sn-glycero-3-phosphoethanolamine zwitterion]: CHEBI:64612; formula C7H12NO8PR2, charge 0; SMILES [1*]C(=O)OC[C@H](COP(=O)([O-])OCC[NH3+])OC([2*])=O
- H(+) [hydron]: CHEBI:15378; formula H, charge 1; SMILES [H+]
Right side:
- lipid A 4'-(2-aminoethyl diphosphate) (E. coli) [lipid A 4'-(2-aminoethyl diphosphate)(3−)]: CHEBI:87097; formula C96H181N3O28P3, charge -3; SMILES CCCCCCCCCCCCCC(=O)O[C@H](CCCCCCCCCCC)CC(=O)O[C@@H]1[C@@H](NC(=O)C[C@@H](CCCCCCCCCCC)OC(=O)CCCCCCCCCCC)[C@H](OC[C@H]2O[C@H](OP(=O)([O-])[O-])[C@H](NC(=O)C[C@H](O)CCCCCCCCCCC)[C@@H](OC(=O)C[C@H](O)CCCCCCCCCCC)[C@@H]2O)O[C@H](CO)[C@H]1OP(=O)([O-])OP(=O)([O-])OCC[NH3+]
- a 1,2-diacyl-sn-glycerol [1,2-diacyl-sn-glycerol]: CHEBI:17815; formula C5H6O5R2, charge 0; SMILES [1*]C(=O)OC[C@H](CO)OC([2*])=O
Reaction SMILES (left to right): CCCCCCCCCCCCCC(=O)O[C@H](CCCCCCCCCCC)CC(=O)O[C@@H]1[C@@H](NC(=O)C[C@@H](CCCCCCCCCCC)OC(=O)CCCCCCCCCCC)[C@H](OC[C@H]2O[C@H](OP(=O)([O-])[O-])[C@H](NC(=O)C[C@H](O)CCCCCCCCCCC)[C@@H](OC(=O)C[C@H](O)CCCCCCCCCCC)[C@@H]2O)O[C@H](CO)[C@H]1OP(=O)([O-])[O-].[1*]C(=O)OC[C@H](COP(=O)([O-])OCC[NH3+])OC([2*])=O.[H+]>>CCCCCCCCCCCCCC(=O)O[C@H](CCCCCCCCCCC)CC(=O)O[C@@H]1[C@@H](NC(=O)C[C@@H](CCCCCCCCCCC)OC(=O)CCCCCCCCCCC)[C@H](OC[C@H]2O[C@H](OP(=O)([O-])[O-])[C@H](NC(=O)C[C@H](O)CCCCCCCCCCC)[C@@H](OC(=O)C[C@H](O)CCCCCCCCCCC)[C@@H]2O)O[C@H](CO)[C@H]1OP(=O)([O-])OP(=O)([O-])OCC[NH3+].[1*]C(=O)OC[C@H](CO)OC([2*])=O
Status: approved, chemically balanced.
Specific form of: lipid A + a 1,2-diacyl-sn-glycero-3-phosphoethanolamine + H(+) = lipid A 4'-(2-aminoethyl diphosphate) + a 1,2-diacyl-sn-glycerol (RHEA:51740)

Enzymes curated in Swiss-Prot (2 proteins, 1 organisms):
- Escherichia coli: mcr1 (A0A0R6L508; curator inference; PMID:29079699); mcr2 (A0A1C3NEV1; curator inference; PMID:30194678)

Literature: PMID:23192031, PMID:23810904, PMID:20384697, PMID:20194750, PMID:15489235

Enzyme classification: EC 2.7.8.43, lipid A phosphoethanolamine transferase
Cross-references: MetaCyc RXN-16282; KEGG R11556
Rhea entry RHEA:46900.
